Regulon: HrcA regulon
Species: Geobacter uraniumreducens Rf4
Database: RegPrecise 3
Biological process: Heat shock response
Effector: Heat shock
Regulator family: HrcA
Regulator locus tag: Gura_0209
Regulog: HrcA - Desulfuromonadales
Regulator type: Transcription factor
Regulation mode: repressor
Size: 7 genes in 3 operons
Method: comparative genomics reconstruction; positions are relative to the first gene's start codon

Regulated operons:
- groS-groL. Site: TTAGCACTCGGCAGCTTGGAGTGCTAA at -85 (score 7.2). Genes: groS (Gura_4306): Heat shock protein 60 family co-chaperone GroES; groL (Gura_4307): Heat shock protein 60 family chaperone GroEL.
- rpoH. Site: TTAGCACTCTTAACTTGAGAGTGCCAA at -92 (score 6.8). Genes: rpoH (Gura_3950): Heat shock response RNA polymerase sigma factor RpoH (Sigma 32).
- hrcA-grpE-dnaK-dnaJ. Site: TTAGCACTCGAATTCCTTGAGTGCTAA at -47 (score 7.4). Genes: hrcA (Gura_0209): Heat shock response transcriptional regulator HrcA, HrcA family; grpE (Gura_0210): Heat shock protein GrpE; dnaK (Gura_0211): Chaperone protein DnaK; dnaJ (Gura_0212): Chaperone protein DnaJ.
